Lymphoma, Large-Cell, Follicular
Organism: Homo sapiens
Source: DisGeNet, disease

Members (16):
1. ATP6AP1, ATP6V1B2, BCL10, BCL2, CREBBP, EBF1, EZH2, IFNA2, KDSR, KMT2D, MTHFR, MTR, MYD88, RRAGC, TNFAIP3, TYMS